# NADPH-dependent diflavin oxidoreductase 1 (gene NDOR1, UniProt Q9UHB4, HMDBP08278, locus 9q34.3); also called NADPH-dependent FMN and FAD-containing oxidoreductase, Novel reductase 1

Organism: Homo sapiens
EC: 1.18.1.-
Location: Cytoplasm; perinuclear region
General function: Involved in oxidoreductase activity
Specific function: Oxidoreductase that catalyzes the NADP-dependent reduction of cytochrome c and one-electron acceptors, such as doxorubicin, potassium ferricyanide and menadione (in vitro)
Domains: NAD_binding_1 (PF00175), FAD_binding_1 (PF00667), Flavodoxin_1 (PF00258)

## Associated metabolites
FAD; Flavin mononucleotide; NADP; Potassium; Menadione

## Gene Ontology
Function: fmn binding; iron ion binding; ion binding; cation binding; nucleotide binding; binding; catalytic activity; transition metal ion binding; oxidoreductase activity; metal ion binding
Process: oxidation reduction; metabolic process

## References
PMID 14702039, PMID 15489334, PMID 15164053, PMID 10625700, PMID 12871939, PMID 16140270, PMID 15900210